Reaction: quercetin 3-O-glucoside glucohydrolase
KEGG reaction R13065

## Equation
Isoquercitrin + H2O <=> Quercetin + beta-D-Glucose

## Compounds
* H2O (C00001, H2O)
* beta-D-Glucose (C00221, C6H12O6)
* Quercetin (C00389, C15H10O7)
* Isoquercitrin (C05623, C21H20O12)

## Substrate-product pairs
* Quercetin / Isoquercitrin (RC00171)

## Pathways
* Degradation of flavonoids (map00946)
* Metabolic pathways (map01100)

## Enzymes
* beta-glucosidase (EC 3.2.1.21)

## Orthologs
* beta-glucosidase (bglX, K05349): Arabidopsis AT3G47000, AT3G47010, AT3G47040, AT5G04885, AT5G20940, AT5G20950; E. coli bglX
* beta-glucosidase (bglB, K05350): human GBA3; Arabidopsis BGLU45, BGLU46, BGLU43, BGLU44, BGLU47

## References
* Youn SY et al. Identification of the beta-glucosidase gene from Bifidobacterium animalis subsp.  lactis and its expression in B. bifidum BGN4. J Microbiol Biotechnol 22:1714-23 (2012) PMID:23221535
